Organism: Homo sapiens
Source: HGNC, mainclass

Members (10):
- CHD1L, GDAP2, MACROD1, MACROD2, MACROH2A1, MACROH2A2, OARD1, PARP14, PARP15, PARP9

Category: Macro domain containing